Pathway figure: Schematics of the effect IL-1B on the alveolar capillary barrier
Paper: Interleukin-1β Causes Acute Lung Injury via αvβ5 and αvβ6 Integrin–Dependent Mechanisms. Michael T. Ganter, et al. Circ Res. ;102(7):804-812. PMC2739091, F8
Automatic matches of the figure's words to Homo sapiens gene names (unchecked): IL1B, RHOA, LAP, CDH5, CTNNB1

Caption: Schematics of the effect IL-1β on the alveolar capillary barrier. Our model diagrams the IL-1β signaling pathway that leads to an increase in lung epithelial and endothelial permeability. IL-1β causes an increase in RhoA activity (a), leading to TGF-β activation via the αvβ6 integrin (b). TGF-β induces an increase in permeability (c) and an inhibition of the Na+-driven fluid transport (d) in alveolar epithelial cells. Subsequent binding of TGF-β on its receptor on endothelial cells induces an increase in lung endothelial permeability via a RhoA-dependent phosphorylation of the VE-cadherin (f) and a formation of actin stress fibers (i). We further show that IL-1β activates RhoA (g) and increases lung endothelial permeability via the phosphorylation and endocytosis of β-catenin (h) and αvβ5 integrin–dependent stress fiber formation in lung endothelial cells (i).
